Organism: Homo sapiens
Assembly: Homotrimer

Components:
1. MMRN2 (Multimerin-2, UniProt Q9H8L6), 3 copies

Evidence: biological system reconstruction evidence based on paralogy evidence used in manual assertion (ECO:0005546)
References: PMID 23979707, PMID 9454761, PMID 22566882, PMID 22020326, PMID 25745997

Complex: Multimerin-2 complex
Complex Portal accession: CPX-450
Also called: EMILIN-3 complex; EndoGlyx-1 p125/p140 complex; Elastic microfibrillar interface 3 complex

Glycoprotein complex of the C1q/TNF superfamily involved in cell adhesion of vascular endothelial cells via binding to VEGF-A (P15692, complex CPX-1977) and involved in epithelial tube formation. Impairs cell migration, organization of a functional vessel network, tumor growth and tumor angiogenesis and downregulates tyrosine kinase activity of VEGFR2 (P35968) by interfering with the VEGF-A/VEGFR2 interaction.

Properties: The basic functional unit is a homotrimer but these will combine and form supramolecular Multimerin structures. The gC1q domain is crucial for the trimerisation and multimerisation.

Gene Ontology: positive regulation of morphogenesis of an epithelium (GO:1905332); negative regulation of blood vessel endothelial cell proliferation involved in sprouting angiogenesis (GO:1903588); Multimerin complex (GO:1990972); positive regulation of defense response to bacterium (GO:1900426); negative regulation of cell proliferation (GO:0008285); negative regulation of cell migration (GO:0030336); cell adhesion (GO:0007155); positive regulation of epithelial tube formation (GO:1905278); extracellular matrix structural constituent (GO:0005201); extracellular matrix (GO:0031012)